A compound

[Properties]
* Formula: C6H10O7
* Exact mass: 194.0427
* Mol weight: 194.14

[Reactions]
* ATP + this compound <=> ADP + 1-Phospho-alpha-D-galacturonate (R01980, EC 2.7.1.44)
* this compound + NAD+ + H2O <=> D-Galactarate + NADH + H+ (R01981)
* Pectate + H2O <=> this compound + Pectate (R01982, EC 3.2.1.15, 3.2.1.67)
* this compound <=> D-Tagaturonate (R01983, EC 5.3.1.12)
* this compound <=> D-Galacturonolactone + H2O (R01984)
* Pectate + H2O <=> Pectate + this compound (R04320, EC 3.2.1.67)
* Pectic acid(n+1) + H2O <=> this compound + Pectic acid(n) (R06201, EC 3.2.1.15, 3.2.1.67)
* Digalacturonate + H2O <=> 2 this compound (R07413, EC 3.2.1.67)
* L-Galactonate + NADP+ <=> this compound + NADPH + H+ (R07676, EC 1.1.1.365, 1.1.1.-)
* L-Galactonate + NAD+ <=> this compound + NADH + H+ (R10565, EC 1.1.1.-)
* this compound + NAD+ <=> D-Galactaro-1,5-lactone + NADH + H+ (R10841, EC 1.1.1.203)
* 1-Phospho-alpha-D-galacturonate + H2O <=> this compound + Orthophosphate (R12661, EC 3.1.3.-)
* Digalacturonate <=> 4-Deoxy-L-threo-hex-4-enopyranuronate + this compound (R13198, EC 4.2.2.6)

[Pathways]
* Pentose and glucuronate interconversions (map00040)
* Ascorbate and aldarate metabolism (map00053)
* Amino sugar and nucleotide sugar metabolism (map00520)
* Metabolic pathways (map01100)
* Microbial metabolism in diverse environments (map01120)
* Biosynthesis of cofactors (map01240)
* Biosynthesis of nucleotide sugars (map01250)
* ABC transporters (map02010)

[Modules]
* Pectin degradation (M00081)
* Galacturonate degradation, fungi, galacturonate => glycerol (M00630)
* Galacturonate degradation, bacteria, galacturonate => pyruvate + glyceraldehyde-3P (M00631)

[Classification]
* Compounds with biological roles > Carbohydrates > Monosaccharides > Sugar acids
* Nucleotide sugars [br08020.html] > Monosaccharides vs nucleotides

The compound described above: D-Galacturonate
KEGG compound C00333
Also called: D-Galacturonic acid

[Cross-references]
* CAS: 685-73-4
* PubChem: 3627
* ChEBI: 12952 4153
* KNApSAcK: C00001120
* PDB-CCD: ADA[PDBj] GTR[PDBj]
* J-GLOBAL: J82.118G
